COMMD1: pathway-derived functional interactions
Reactome functional interaction network. Organism: Homo sapiens.

- COMMD1 acts on and is acted on by [catalysis, same complex, shared input] BTRC, CCDC22, CCNF, CUL1, CUL2, DCUN1D3, ELOB, ELOC, FBXL12, FBXL13, FBXL14, FBXL15, FBXL16, FBXL18, FBXL19, FBXL20, FBXL21P, FBXL22, FBXL3, FBXL4, FBXL5, FBXL7, FBXL8, FBXO10, FBXO11, FBXO15, FBXO17, FBXO2, FBXO21, FBXO22, FBXO27, FBXO30, FBXO31, FBXO32, FBXO4, FBXO40, FBXO41, FBXO44, FBXO6, FBXO7, FBXO9, FBXW10, FBXW11, FBXW12, FBXW2, FBXW4, FBXW5, FBXW7, FBXW8, FBXW9, LMO7, RBX1, SKP1, SKP2, VHL.
- COMMD1 is acted on by [catalysis, inhibition, same complex, shared input] DCUN1D1, EPAS1, HIF1A, HIF3A, NEDD8, UBE2M.
- COMMD1 is acted on by [catalysis] ADRM1, COPS2, COPS3, COPS4, COPS5, COPS6, COPS7A, COPS7B, COPS8, GPS1, PSMA1, PSMA2, PSMA3, PSMA4, PSMA5, PSMA6, PSMA7, PSMB1, PSMB2, PSMB3, PSMB4, PSMB5, PSMB6, PSMB7, PSMC1, PSMC2, PSMC3, PSMC4, PSMC5, PSMC6, PSMD1, PSMD11, PSMD12, PSMD13, PSMD14, PSMD2, PSMD3, PSMD6, PSMD7, PSMD8, SEM1.
- COMMD1 is functionally linked, without direction, to [catalysis, inhibition, same complex, shared input] RPS27A, UBA52, UBB, UBC.
- COMMD1 is functionally linked, without direction, to [catalysis, inhibition, shared input] UBE2D1, UBE2D2, UBE2D3.
- COMMD1 is functionally linked, without direction, to [same complex, same reaction, shared input] UBXN7.
- COMMD1 is functionally linked, without direction, to [same complex, shared input] ANKRD9, ASB1, ASB10, ASB11, ASB12, ASB13, ASB14, ASB15, ASB16, ASB17, ASB18, ASB2, ASB3, ASB4, ASB5, ASB6, ASB7, ASB8, ASB9, BTBD1, BTBD6, CISH, COP1, CUL3, CUL4A, CUL4B, CUL5, DCAF10, DCAF11, DCAF13, DCAF16, DCAF17, DCAF4, DCAF5, DCAF6, DCAF7, DCAF8, DDA1, DDB1, DDB2, DTL, ERCC8, FEM1A, FEM1B, FEM1C, GAN, KBTBD13, KBTBD6, KBTBD7, KBTBD8, KCTD6, KCTD7, KEAP1, KLHL11, KLHL13, KLHL2, KLHL20, KLHL21, KLHL22, KLHL25, KLHL3, KLHL41, KLHL42, KLHL5, KLHL9, LRR1, LRRC41, NEURL2, RBBP5, RBBP7, RNF7, SOCS2, SOCS3, SOCS5, SOCS6, SPSB1, SPSB2, SPSB3, SPSB4, TULP4, UBE2F, WDR5, WDTC1, WSB1, WSB2, ZBTB16.
- COMMD1 is functionally linked, without direction, to [shared input] CAND1.
- COMMD1 is inhibited by (-) [inhibition] MUL1.